ADP-ribosylation of histones by PARP1 leading to recruitment of CHD1L (Human)
Organism: Homo sapiens
Type: Gene Ontology causal activity model
Gene products: CHD1L, HPF1, PARP1

Activities:
1. NAD+-protein mono-ADP-ribosyltransferase activity, enabled by PARP1 [direct assay: PMID 34625544]
   input: PARP1 [PMID 34625544]
   occurs in: nucleus [PMID 35460603]
   part of: negative regulation of DNA repair [PMID 34625544]
   directly negatively regulates (-) step 3 (PARP1 damaged DNA binding) [direct assay: PMID 34625544]; step 2 (PARP1 chromatin binding) [direct assay: PMID 34625544]
2. chromatin binding, enabled by PARP1 [direct assay: PMID 30675909, PMID 34874266]
   occurs in: chromatin [PMID 30675909, PMID 34874266]
   part of: DNA repair [PMID 30675909, PMID 34874266]
3. damaged DNA binding, enabled by PARP1 [direct assay: PMID 30675909]
   occurs in: site of DNA damage [PMID 30675909]
   part of: DNA repair [PMID 30675909]
   directly positively regulates (+) step 6 (PARP1 NAD+-histone H2BS6 serine ADP-ribosyltransferase activity) [direct assay: PMID 30675909]; step 5 (PARP1 NAD+-histone H3S10 serine ADP-ribosyltransferase activity) [direct assay: PMID 30675909]
4. protein ADP-ribosyltransferase-substrate adaptor activity, enabled by HPF1 [direct assay: PMID 34874266]
   occurs in: site of DNA damage [PMID 32939087]
   part of: DNA repair-dependent chromatin remodeling [PMID 32939087]
   directly positively regulates (+) step 6 (PARP1 NAD+-histone H2BS6 serine ADP-ribosyltransferase activity) [direct assay: PMID 34874266]; step 5 (PARP1 NAD+-histone H3S10 serine ADP-ribosyltransferase activity)
5. NAD+-histone H3S10 serine ADP-ribosyltransferase activity, enabled by PARP1 [direct assay: PMID 34874266]
   occurs in: site of DNA damage [PMID 34874266]
   part of: DNA repair [PMID 34874266]
   directly positively regulates (+) step 7 (CHD1L poly-ADP-D-ribose modification-dependent protein binding) [direct assay: PMID 34874266]
6. NAD+-histone H2BS6 serine ADP-ribosyltransferase activity, enabled by PARP1 [direct assay: PMID 34874266]
   occurs in: site of DNA damage [PMID 34874266]
   part of: DNA repair (part of protein localization to chromatin) [PMID 34874266]
   directly positively regulates (+) step 7 (CHD1L poly-ADP-D-ribose modification-dependent protein binding)
7. poly-ADP-D-ribose modification-dependent protein binding, enabled by CHD1L [direct assay: PMID 34486521]
   occurs in: site of DNA damage [PMID 34486521]
   part of: DNA repair [PMID 34486521]
   directly positively regulates (+) step 8 (CHD1L ATP-dependent chromatin remodeler activity) [direct assay: PMID 34486521]
8. ATP-dependent chromatin remodeler activity, enabled by CHD1L [direct assay: PMID 34486521]
   occurs in: site of DNA damage [PMID 34486521]
   part of: DNA repair [PMID 34486521]